MNXR118857: reaction in the MetaNetX namespace

Reaction: (S)-3-chloro-1-phenyl-1-propanol + NADP(+) = 3-chloro-1-phenyl-1-propanone + H(+) + NADPH
Mass and charge balanced.
Compounds:
- (S)-3-chloro-1-phenyl-1-propanol (MNXM148573; metacycM:CPD-15524), C9H11ClO, charge 0, SMILES O[C@H](CCCl)C1=CC=CC=C1
- NADP(+) (MNXM5; chebi:58349), C21H25N7O17P3, charge -3, SMILES NC(=O)C1=CC=C[N+]([C@@H]2O[C@H](COP(=O)([O-])OP(=O)([O-])OC[C@H]3O[C@@H](N4C=NC5=C4N=CN=C5N)[C@H](OP(=O)([O-])[O-])[C@@H]3O)[C@@H](O)[C@H]2O)=C1
- 3-chloro-1-phenyl-1-propanone (MNXM148644; chebi:232113), C9H9ClO, charge 0, SMILES O=C(CCCl)C1=CC=CC=C1
- H(+) (MNXM1; mnx:PROTON), H, charge 1, SMILES [H+]
- NADPH (MNXM738702; chebi:57783), C21H26N7O17P3, charge -4, SMILES NC(=O)C1=CN([C@@H]2O[C@H](COP(=O)([O-])OP(=O)([O-])OC[C@H]3O[C@@H](N4C=NC5=C4N=CN=C5N)[C@H](OP(=O)([O-])[O-])[C@@H]3O)[C@@H](O)[C@H]2O)C=CC1
EC numbers: 1.1.1

The same reaction in each source database:
- MetaCyc RXN-14687: (S)-3-chloro-1-phenyl-1-propanol + NADP+ <= 3-chloro-1-phenyl-1-propanone + NADPH + H+
- ModelSEED rxn44957: NADP + (S)-3-chloro-1-phenyl-1-propanol = NADPH + H+ + 3-chloro-1-phenyl-1-propanone
